Pathway: prostaglandin biosynthesis
Organism: Gallus gallus (Chicken)

Class: Lipid metabolism

Member: Prostaglandin E synthase 3, gene PTGES3, UniProt Q90955, EC 5.3.99.3
  prostaglandin H2 = prostaglandin E2 [RHEA:12893]
  Location: Cytoplasm
Member: Prostaglandin G/H synthase 2, gene PTGS2, UniProt P27607, EC 1.14.99.1
  (5Z,8Z,11Z,14Z)-eicosatetraenoate + AH2 + 2 O2 = prostaglandin H2 + A + H2O [RHEA:23728]
  (9Z,12Z)-octadecadienoate + AH2 + O2 => (9R)-hydroxy-(10E,12Z)-octadecadienoate + A + H2O [RHEA:75447]
  (9Z,12Z)-octadecadienoate + AH2 + O2 => (9S)-hydroxy-(10E,12Z)-octadecadienoate + A + H2O [RHEA:75459]
  (9Z,12Z)-octadecadienoate + AH2 + O2 => (13S)-hydroxy-(9Z,11E)-octadecadienoate + A + H2O [RHEA:75451]
  (9Z,12Z)-octadecadienoate + AH2 + O2 => (13R)-hydroxy-(9Z,11E)-octadecadienoate + A + H2O [RHEA:75455]
  Cofactors: heme b
  Location: Microsome membrane; Peripheral membrane protein. Endoplasmic reticulum membrane; Peripheral membrane protein
  Function: Dual cyclooxygenase and peroxidase in the biosynthesis pathway of prostanoids, a class of C20 oxylipins mainly derived from arachidonate ((5Z,8Z,11Z,14Z)-eicosatetraenoate, AA, C20:4(n-6)), with a particular role in the inflammatory response. The cyclooxygenase activity oxygenates AA to the hydroperoxy endoperoxide prostaglandin G2 (PGG2), and the peroxidase activity reduces PGG2 to the hydroxy endoperoxide prostaglandin H2 (PGH2), the precursor of all 2-series prostaglandins and thromboxanes. This complex transformation is initiated by abstraction of hydrogen at carbon 13 (with S-stereochemistry), followed by insertion of molecular O2 to form the endoperoxide bridge between carbon 9 and 11 that defines prostaglandins. The insertion of a second molecule of O2 (bis-oxygenase activity) yields a hydroperoxy group in PGG2 that is then reduced to PGH2 by two electrons. Similarly catalyzes successive cyclooxygenation and peroxidation of dihomo-gamma-linoleate (DGLA, C20:3(n-6)) and eicosapentaenoate (EPA, C20:5(n-3)) to corresponding PGH1 and PGH3, the precursors of 1- and 3-series prostaglandins. In an alternative pathway of prostanoid biosynthesis, converts 2-arachidonoyl lysophospholipids to prostanoid lysophospholipids, which are then hydrolyzed by intracellular phospholipases to release free prostanoids. Metabolizes 2-arachidonoyl glycerol yielding the glyceryl ester of PGH2, a process that can contribute to pain response. Generates lipid mediators from n-3 and n-6 polyunsaturated fatty acids (PUFAs) via a lipoxygenase-type mechanism. Oxygenates PUFAs to hydroperoxy compounds and then reduces them to corresponding alcohols. Plays a role in the generation of resolution phase interaction products (resolvins) during both sterile and infectious inflammation. Metabolizes docosahexaenoate (DHA, C22:6(n-3)) to 17R-HDHA, a precursor of the D-series resolvins (RvDs). As a component of the biosynthetic pathway of E-series resolvins (RvEs), converts eicosapentaenoate (EPA, C20:5(n-3)) primarily to 18S-HEPE that is further metabolized by ALOX5 and LTA4H to generate 18S-RvE1 and 18S-RvE2. In vascular endothelial cells, converts docosapentaenoate (DPA, C22:5(n-3)) to 13R-HDPA, a precursor for 13-series resolvins (RvTs) shown to activate macrophage phagocytosis during bacterial infection. In activated leukocytes, contributes to oxygenation of hydroxyeicosatetraenoates (HETE) to diHETES (5,15-diHETE and 5,11-diHETE). Can also use linoleate (LA, (9Z,12Z)-octadecadienoate, C18:2(n-6)) as substrate and produce hydroxyoctadecadienoates (HODEs) in a regio- and stereospecific manner, being (9R)-HODE ((9R)-hydroxy-(10E,12Z)-octadecadienoate) and (13S)-HODE ((13S)-hydroxy-(9Z,11E)-octadecadienoate) its major products (By similarity). During neuroinflammation, plays a role in neuronal secretion of specialized preresolving mediators (SPMs) 15R-lipoxin A4 that regulates phagocytic microglia (By similarity).
  Evidence for the pathway: by similarity
